# (Gal)1 (GlcNAc)1 (LFuc)2
KEGG glycan G08338

Properties:
Mass: 675.6
Composition: (Gal)1 (GlcNAc)1 (LFuc)2

Cross-references:
CCSD
GlyTouCan: G32472DJ
JCGGDB: JCGG-STR013916
